Mouse Pharmacokinetics and In Vitro Metabolism of SH-11037 and SH-11008, Synthetic Homoisoflavonoids for Retinal Neovascularization
Mouse Pharmacokinetics and In Vitro Metabolism of SH-11037 and SH-11008, Synthetic Homoisoflavonoids for Retinal Neovascularization. Eun-yeong Kim, et al. Pharmaceutics. 2022 Nov;14(11):2270. PMC9697349, S1

Proposed metabolic pathway of SH-11037. M: mouse, H: human, Glu: glucuronic acid.

Automatic matches of the figure's words to Homo sapiens gene names (unchecked): SLC35A2, UGT1A, UGT1A1, UGT1A2P, UGT1A3, UGT1A4, UGT1A5, UGT1A6, UGT1A7, UGT1A8, UGT1A9, UGT1A10, UGT1A11P, UGT1A12P, UGT1A13P, UGT2A1, UGT2A2, UGT2A3, UGT2B4, UGT2B7, UGT2B10, UGT2B11, UGT2B15, UGT2B17, UGT2B24P, UGT2B25P, UGT2B26P, UGT2B27P, UGT2B28, UGT2B29P, UGT3A1, UGT3A2, UGT8, PPIF, CYP20A1, PPIG, CYP17A1, CYP19A1, CYP21A2, CYP24A1, CYP39A1, TBXAS1, CYP46A1, CYP51A1, CYP1A1, CYP1A2, CYP1B1, CYP11A1, CYP11B1, CYP11B2, CYP2A13, CYP2A6, CYP2A7, CYP2B6, CYP2C18, CYP2C19, CYP2C8, CYP2C9, CYP2D6, CYP2D7, CYP2E1, CYP2F1, CYP2J2, CYP2R1, CYP2S1, CYP2U1, CYP2W1, CYP26A1, CYP26B1, CYP26C1, CYP27A1, CYP27B1, CYP27C1, CYP3A4, CYP3A43, CYP3A5, CYP3A7, CYP4A11, CYP4A22, CYP4B1, CYP4F11, CYP4F12, CYP4F2, CYP4F22, CYP4F3, CYP4F8, CYP4V2, CYP4X1, CYP4Z1, CYP7A1, CYP7B1, CYP8B1, PTGIS, CECR, PON1
